Blood transcriptome profile induced by an efficacious vaccine formulated with salivary antigens from cattle ticks
Blood transcriptome profile induced by an efficacious vaccine formulated with salivary antigens from cattle ticks. Sandra R. Maruyama, et al. NPJ Vaccines. 2019;4:53. PMC6920353, F4

Network statistics analysis of DEGs from AV and CHV comparisons generated using Metacore: genes present in the dataset are indicated with circles: red circles indicate upregulated genes, blue circles indicate downregulated genes and mixed circles indicate mixed gene expression. The grade of colour inside the circle represents the intensity of the log2FC values, accordingly. a Network names (percentage of genes involved in each): SUR1, Versican, ENO3, AHNAK, HIVEP2 [related processes: cellular component movement (52.8%), locomotion (50.0%), response to wounding (50.0%), chemokine-mediated signalling pathway (16.7%), leukocyte chemotaxis (22.2%); P = 1.59e-18]. b Network names: DEC1 (Stra13). C2, TLR9, C1qa, RASD2 [related processes: regulation of immune response (53.2%), immune system process (70.2%), immune response (57.4%), regulation of immune system process (55.3%), defence response (57.4%); P = 9.02e-30].

Automatic matches of the figure's words to Homo sapiens gene names (unchecked): CXCR3, AGTR2, SSTR2, BCAN, ENO3, SP1, AHNAK, CIC, C2, BDKRB2, LIFR, CCR1, EGFR, CCR2, EPO, TLR9, AGTR1, IFNGR2, RASD2, SIN3A, ZNF217, STAT2, STAT1, IRF9
